Polypeptide chain elongation in Mycobacterium sp. (strain JLS)

Class: Protein biosynthesis

Member: Elongation factor P, gene efp (Mjls_2399), UniProt A3PZ56
  Location: Cytoplasm
  Function: Involved in peptide bond synthesis. Stimulates efficient translation and peptide-bond synthesis on native or reconstituted 70S ribosomes in vitro. Probably functions indirectly by altering the affinity of the ribosome for aminoacyl-tRNA, thus increasing their reactivity as acceptors for peptidyl transferase.
  Evidence for the pathway: by sequence model
